Candidate Homo sapiens genes, from OCR of the figure and alias matching: FAS, FOXP3, ACLY, FABP5, MROS, C2, ENO1
Candidate Mus musculus genes, from OCR of the figure and alias matching: Hk, Fas, Foxp3, Acly, Fabp5, Cpt2, C2, ci, Eno1

Caption: The mitochondria and fatty acid metabolism in Tregs. The core of Treg metabolism centres around mitochondrial activity, which is partially supported by glycolysis. Glycolysis is the breakdown of glucose into pyruvate; however, glycolytic intermediates can feed into other pathways, such as the pentose phosphate pathway (PPP) for NADPH production and the hexosamine pathway for amine sugar production (i.e. UDP-GlcNac) involved in post-translational modifications (PTM). If the end product of glycolysis is pyruvate, which can enter the mitochondria, it is termed oxidative glycolysis. However, if glucose-derived pyruvate is shunted toward lactate production it is termed aerobic glycolysis. Pyruvate enters mitochondria through the pyruvate dehydrogenase (PDH) and generates acetyl CoA to drive the tricarboxylic acid (TCA) cycle. PHD is negatively regulated by PDH kinase. While the TCA cycle can generate amino acids, its function is to regenerate NADH which is critical for electron transport chain (ETC) function. The ETC, composed of complexes I-IV, builds a proton motif force to drive the generation of ATP by ATP synthase. Mitochondrial reactive oxygen species (mROS) are produced at complex I and III. Fatty acids through fatty acid oxidation (FAO) can also provide acetyl CoA units for the TCA cycle. Tregs store fatty acids in the form of lipid droplets, which are partially taken up from the environment. The fatty acid binding protein (FABP5) is a chaperone for long chain fatty acids (LCFAs) and plays a key role in mitochondrial structure. LCFAs require assisted entry into the mitochondria, which is mediated by CPT1 and CPT2. Other sources of fatty acids are the short chain (SCFAs) and medium chain fatty acids (MCFA), that pass freely into the mitochondria. Tregs also perform fatty acid synthesis (FAS) which takes mitochondrial citrate and exports it into the cytoplasm to regenerate acetyl CoA by ATP citrate lyase (ACLY). Acetyl CoA is then committed to fatty acid synthesis by the acetyl CoA carboxylase (ACC). The glycolytic enzyme, enolase (ENO1) can also moonlight as a transcription factor and bind to the FOXP3 promoter to mediate the generation of different splice forms.
Paper: Tissue Nutrient Environments and Their Effect on Regulatory T Cell Biology. Julianna Blagih, et al. Front Immunol. 2021;12:637960. PMC8050341, F1
Pathway figure: Mitochondria and fatty acid metabolism in Tregs
